iCHOv1: NUCLEOTIDES
Organism: Cricetulus griseus
25 reactions and 18 genes.

- Adenosine + ATP -> ADP + AMP + H+ in the nucleus. Adenosine kinase, nucleus (EC 2.7.1.74, 2.7.1.20), encoded by Adk. Rhea 20827, 20824; KEGG R00185; MetaNetX MNXR95456.
- DATP + H2O -> DAMP + H+ + Diphosphate in the cytosol. Nucleoside triphosphate pyrophosphorylase (datp) (EC 3.6.1.19, 3.6.1.9), encoded by Dctpp1. Rhea 28336, 28337; MetaNetX MNXR97173.
- ATP + DAMP <-> ADP + DADP in the cytosol. Deoxyadenylate kinase (EC 2.7.4.11, 2.7.4.13, 2.7.4.3), encoded by Cmpk1 or Ak1 or Ak5 or Ak7 or Ak8 or Ak9. Rhea 23100, 23103; KEGG R01547; MetaNetX MNXR96117.
- DAMP + GTP <-> DADP + GDP in the cytosol. Deoxyadenylate kinase (GTP), encoded by Cmpk1. MetaNetX MNXR97077.
- DATP + H2O -> DAMP + H+ + Diphosphate in the mitochondria. DATP diphosphatase, mitochondrial (EC 3.6.1.19, 3.6.1.9), encoded by Dctpp1. Rhea 28336, 28337; MetaNetX MNXR97173.
- DATP + H2O -> DAMP + H+ + Diphosphate in the nucleus. DATP diphosphatase, nuclear (EC 3.6.1.19, 3.6.1.9), encoded by Dctpp1. Rhea 28336, 28337; MetaNetX MNXR97173.
- ATP + Deoxycytidine -> ADP + DCMP + H+ in the mitochondria. Deoxycytidine kinase, mitochondrial (ATP) (EC 2.7.1.74, 2.7.1.145, 2.7.1.213), encoded by Tk2. Rhea 46041, 46043; KEGG R01666; MetaNetX MNXR95433.
- ATP + DCMP <-> ADP + DCDP in the mitochondria. Cytidylate kinase (dCMP),mitochondrial (EC 2.7.4.13, 2.7.4.14, 2.7.4.25), encoded by Cmpk2. Rhea 25096, 25094; KEGG R01665; MetaNetX MNXR97053.
- DCTP + H2O -> DCMP + H+ + Diphosphate in the cytosol. Nucleoside triphosphate pyrophosphorylase (dctp) (EC 3.6.1.9, 3.6.1.12, 3.6.1.65), encoded by Dctpp1. Rhea 22637, 22636; KEGG R01668; MetaNetX MNXR97203.
- DCTP + H2O -> DCMP + H+ + Diphosphate in the mitochondria. DCTP diphosphatase, mitochondrial (EC 3.6.1.9, 3.6.1.12, 3.6.1.65), encoded by Dctpp1. Rhea 22637, 22636; KEGG R01668; MetaNetX MNXR97203.
- DCTP + H2O -> DCMP + H+ + Diphosphate in the nucleus. DCTP diphosphatase, nuclear (EC 3.6.1.9, 3.6.1.12, 3.6.1.65), encoded by Dctpp1. Rhea 22637, 22636; KEGG R01668; MetaNetX MNXR97203.
- Cytidine + GTP -> CMP + GDP + H+ in the cytosol. Cytidine kinase (GTP) (EC 2.7.1.48, 2.7.1.213), encoded by Uck1 or Uck2. Rhea 28165, 28164; KEGG R00517; MetaNetX MNXR97042.
- DIDP; 2'-deoxyinosine-5'-diphosphate(3-) + H2O -> DIMP C10H12N4O7P + H+ + Phosphate in the cytosol. Inosine diphosphate phosphatase (EC 3.6.1.64), encoded by Nudt16. Rhea 35211, 35212; KEGG R10235; MetaNetX MNXR97457.
- P1,P3-Bis(5'-adenosyl) triphosphate + H2O -> ADP + AMP + 2 H+ in the cytosol. Dinucleosidetriphosphatase (EC 3.6.1.29), encoded by Fhit or Enpp4. Rhea 13894, 13895; KEGG R00187; MetaNetX MNXR96340.
- DTTP + H2O -> DTMP + H+ + Diphosphate in the cytosol. Nucleoside triphosphate pyrophosphorylase (dttp) (EC 3.6.1.19, 3.6.1.9), encoded by Dctpp1. Rhea 28537, 28534; KEGG R11323; MetaNetX MNXR97809.
- DTTP + H2O -> DTMP + H+ + Diphosphate in the mitochondria. DTTP diphosphatase, mitochondrial (EC 3.6.1.19, 3.6.1.9), encoded by Dctpp1. Rhea 28537, 28534; KEGG R11323; MetaNetX MNXR97809.
- DTTP + H2O -> DTMP + H+ + Diphosphate in the nucleus. DTTP diphosphatase, nuclear (EC 3.6.1.19, 3.6.1.9), encoded by Dctpp1. Rhea 28537, 28534; KEGG R11323; MetaNetX MNXR97809.
- GDP + H2O -> GMP + H+ + Phosphate in the cytosol. Nucleoside diphosphatase  GDP (EC 3.6.1.6, 3.6.1.5, 3.6.1.42), encoded by Nudt16. Rhea 22159, 22156; KEGG R00328; MetaNetX MNXR101928.
- GDP + H2O -> GMP + H+ + Phosphate in the golgi apparatus. Nucleoside diphosphatase  GDP   Golgi (EC 3.6.1.6, 3.6.1.5, 3.6.1.42), encoded by Entpd4. Rhea 22159, 22156; KEGG R00328; MetaNetX MNXR101928.
- H2O + UDP -> H+ + Phosphate + UMP in the cytosol. Nucleoside diphosphatase  UDP (EC 3.6.1.6, 3.6.1.5, 3.1.3.2, 3.6.1.9), encoded by Nudt16. KEGG R00155; MetaNetX MNXR101931.
- GDP + Diphosphate <-> Guanosine 3,5-bis(diphosphate) + H2O in the cytosol. PpGpp phosphohydrolase, encoded by Hddc3. MetaNetX MNXR103389.
- Guanosine 3,5-bis(diphosphate) + H+ + Phosphate <-> Guanosine 3'-diphosphate 5'-triphosphate + H2O in the cytosol. Polyphosphate phosphohydrolase, no gene assigned. MetaNetX MNXR103137.
- ATP + DUMP <-> ADP + DUDP in the cytosol. Uridylate kinase (dUMP) (EC 2.7.4.13, 2.7.4.4, 2.7.4.9), encoded by Cmpk1 or Dtymk. Rhea 30658, 30655; KEGG R02098; MetaNetX MNXR105160.
- H2O + ITP -> H+ + IDP + Phosphate in the cytosol. Nucleoside-triphosphatase (ITP) (EC 3.6.1.5), encoded by Nudt16. Rhea 28331, 28332; KEGG R00719; MetaNetX MNXR100892.
- H2O + IDP -> H+ + IMP + Phosphate in the cytosol. IDP-apyrase (EC 3.6.1.6, 3.6.1.5, 3.6.1.64), encoded by Nudt16. Rhea 35209, 35210; KEGG R00961; MetaNetX MNXR100807.

Genes: Adk, Dctpp1, Tk2, Uck1, Uck2, Cmpk2, Cmpk1, Ak1, Ak5, Ak7, Ak8, Ak9, Nudt16, Fhit, Enpp4, Entpd4, Hddc3, Dtymk